One subsystem of Published model iMO1056, a genome-scale metabolic model of Pseudomonas aeruginosa PAO1: 1 reaction and 3 genes.
The model file names no subsystems; reactions are grouped by the subsystem or pathway that their identifiers have in BiGG, VMH, KEGG or MetaCyc, so a group may be only a fragment of its pathway.

1. catalase, EC 1.11.1.21, 1.11.1.6
   2 Hydrogen peroxide -> 2 H2O + O2  (cytosol)
   Genes: katA [PA4236] or katB [PA4613] or katE [PA2147]

Genes: katA, katB, katE

Subsystem: ROS Detoxification